Farnesyl pyrophosphate synthase (FDPS, UniProt P14324)

Organism: Homo sapiens
Cofactors: 3 Magnesium
EC: 2.5.1.10; 2.5.1.1
Copies in the complex: 2

Function:
Key enzyme in isoprenoid biosynthesis which catalyzes the formation of farnesyl diphosphate (FPP), a precursor for several classes of essential metabolites including sterols, dolichols, carotenoids, and ubiquinones. FPP also serves as substrate for protein farnesylation and geranylgeranylation. Catalyzes the sequential condensation of isopentenyl pyrophosphate with the allylic pyrophosphates, dimethylallyl pyrophosphate, and then with the resultant geranylpyrophosphate to the ultimate product farnesyl pyrophosphate.

Reactions catalysed:
Isopentenyl pyrophosphate => Geranyl-PP
Geranyl-PP + Isopentenyl pyrophosphate => Farnesyl pyrophosphate + Pyrophosphate
Dimethylallylpyrophosphate + Isopentenyl pyrophosphate => Geranyl-PP + Pyrophosphate
Ornithine => Putrescine + Carbon dioxide
dCMP + Water => dUMP + Ammonia

Regulation:
Ibandronate inhibits (-) Farnesyl pyrophosphate synthase
Alendronic acid inhibits (-) Farnesyl pyrophosphate synthase